Organism: Homo sapiens

Complexes listed under this subunit:
- WAPL, [this subunit] x2 [PDB; PDB:5hdt]
- PDS5A, WAPL, [this subunit] [KEGG-MEDICUS]
- SHU complex: SPIDR, ZSWIM7, SWSAP1, [this subunit] [ComplexPortal; PMID 34253720, 14755292, 21965664, 34311385]

Subunit: PDS5B